Organism: Citrobacter koseri (strain ATCC BAA-895 / CDC 4225-83 / SGSC4696)

Member: Phosphomethylpyrimidine synthase, gene thiC (CKO_02992), UniProt A8AKS9, EC 4.1.99.17
  5-amino-1-(5-phospho-beta-D-ribosyl)imidazole + S-adenosyl-L-methionine = 4-amino-2-methyl-5-(phosphooxymethyl)pyrimidine + CO + 5'-deoxyadenosine + formate + L-methionine + 3 H(+) [RHEA:24840]
  Cofactors: [4Fe-4S] cluster
  Evidence for the pathway: by sequence model
Member: Thiazole synthase, gene thiG (CKO_02996), UniProt A8AKT3, EC 2.8.1.10
  [ThiS sulfur-carrier protein]-C-terminal-Gly-aminoethanethioate + 2-iminoacetate + 1-deoxy-D-xylulose 5-phosphate = [ThiS sulfur-carrier protein]-C-terminal Gly-Gly + 2-[(2R,5Z)-2-carboxy-4-methylthiazol-5(2H)-ylidene]ethyl phosphate + 2 H2O + H(+) [RHEA:26297]
  Location: Cytoplasm
  Function: Catalyzes the rearrangement of 1-deoxy-D-xylulose 5-phosphate (DXP) to produce the thiazole phosphate moiety of thiamine. Sulfur is provided by the thiocarboxylate moiety of the carrier protein ThiS. In vitro, sulfur can be provided by H(2)S.
  Evidence for the pathway: by sequence model
Member: tRNA sulfurtransferase, gene thiI (CKO_02738), UniProt A8AK31, EC 2.8.1.4
  [ThiI sulfur-carrier protein]-S-sulfanyl-L-cysteine + a uridine in tRNA + 2 reduced [2Fe-2S]-[ferredoxin] + ATP + H(+) = [ThiI sulfur-carrier protein]-L-cysteine + a 4-thiouridine in tRNA + 2 oxidized [2Fe-2S]-[ferredoxin] + AMP + diphosphate [RHEA:24176]
  [ThiS sulfur-carrier protein]-C-terminal Gly-Gly-AMP + S-sulfanyl-L-cysteinyl-[cysteine desulfurase] + AH2 = [ThiS sulfur-carrier protein]-C-terminal-Gly-aminoethanethioate + L-cysteinyl-[cysteine desulfurase] + A + AMP + 2 H(+) [RHEA:43340]
  Location: Cytoplasm
  Function: Catalyzes the ATP-dependent transfer of a sulfur to tRNA to produce 4-thiouridine in position 8 of tRNAs, which functions as a near-UV photosensor. Also catalyzes the transfer of sulfur to the sulfur carrier protein ThiS, forming ThiS-thiocarboxylate. This is a step in the synthesis of thiazole, in the thiamine biosynthesis pathway. The sulfur is donated as persulfide by IscS.
  Evidence for the pathway: by sequence model

Sub-pathway: 4-methyl-5-(2-phosphoethyl)-thiazole from 5-(2-hydroxyethyl)-4-methylthiazole
Step 1 of 1: Hydroxyethylthiazole kinase, gene thiM (CKO_00680), UniProt A8AEC1, EC 2.7.1.50
  5-(2-hydroxyethyl)-4-methylthiazole + ATP = 4-methyl-5-(2-phosphooxyethyl)-thiazole + ADP + H(+) [RHEA:24212]
  Cofactors: Mg(2+)
  Function: Catalyzes the phosphorylation of the hydroxyl group of 4-methyl-5-beta-hydroxyethylthiazole (THZ).
  Evidence for the pathway: by sequence model

Sub-pathway: thiamine phosphate from 4-amino-2-methyl-5-diphosphomethylpyrimidine and 4-methyl-5-(2-phosphoethyl)-thiazole
Step 1 of 1: Thiamine-phosphate synthase, gene thiE (CKO_02993), UniProt A8AKT0, EC 2.5.1.3
  2-[(2R,5Z)-2-carboxy-4-methylthiazol-5(2H)-ylidene]ethyl phosphate + 4-amino-2-methyl-5-(diphosphooxymethyl)pyrimidine + 2 H(+) = thiamine phosphate + CO2 + diphosphate [RHEA:47844]
  2-(2-carboxy-4-methylthiazol-5-yl)ethyl phosphate + 4-amino-2-methyl-5-(diphosphooxymethyl)pyrimidine + 2 H(+) = thiamine phosphate + CO2 + diphosphate [RHEA:47848]
  4-methyl-5-(2-phosphooxyethyl)-thiazole + 4-amino-2-methyl-5-(diphosphooxymethyl)pyrimidine + H(+) = thiamine phosphate + diphosphate [RHEA:22328]
  Cofactors: Mg(2+)
  Function: Condenses 4-methyl-5-(beta-hydroxyethyl)thiazole monophosphate (THZ-P) and 2-methyl-4-amino-5-hydroxymethyl pyrimidine pyrophosphate (HMP-PP) to form thiamine monophosphate (TMP).
  Evidence for the pathway: by sequence model

Pathway: thiamine diphosphate biosynthesis (cofactor biosynthesis) in Citrobacter koseri (strain ATCC BAA-895 / CDC 4225-83 / SGSC4696).
